Fludrocortisone
KEGG drug group DG00506

## Class
* Anti-inflammatory
* DG01955  Corticosteroid

## Members
* D07967  Fludrocortisone (INN)
* D00986  Fludrocortisone acetate (JP19/USP)  <JP/US>

## Comment
* ATC code: H02AA02
